MFS transporter, FHS family, glucose/mannose:H+ symporter
KEGG ortholog K08174
Symbol: glcP

Functional classification:
KEGG Orthology (KO) > Brite Hierarchies > Protein families: signaling and cellular processes > Transporters
Transporters > Major facilitator superfamily (MFS) > Sugar transporters > Fucose:H+ symporter (FHS) family

Genes in model organisms:
Bacillus subtilis subsp. subtilis 168: glcP

Cross-references:
COG: COG0738
TC: 2.A.1.7

References:
Inaoka T and Ochi K. Glucose uptake pathway-specific regulation of synthesis of neotrehalosadiamine, a novel autoinducer produced in Bacillus subtilis. J Bacteriol 189:65-75 (2007) doi:10.1128/JB.01478-06
